# NME1
Type: protein
Organism: Homo sapiens
Identifier: P15531
Protein name: Nucleoside diphosphate kinase A

Curated causal relations that act on it:
CDK1 (Cyclin-dependent kinase 1) up-regulates NME1 by phosphorylation at Ser120 (GRNIIHGsDSVESAE); acting in CyclinB/CDK1.
  Evidence (PMID 18234856; Homo sapiens): Application of this approach to the discovery of cdk1-cyclin b substrates yielded identification of >70 substrates and phosphorylation sites. Many of these sites are known to be phosphorylated in vivo, but most of the proteins have not been characterized as cdk1-cyclin b substrates.

CyclinB/CDK1 (complex: CDK1, CCNB1) up-regulates NME1 by phosphorylation at Ser120 (GRNIIHGsDSVESAE).
  Evidence (PMID 18234856; Homo sapiens): Application of this approach to the discovery of cdk1-cyclin b substrates yielded identification of >70 substrates and phosphorylation sites. Many of these sites are known to be phosphorylated in vivo, but most of the proteins have not been characterized as cdk1-cyclin b substrates.

NME1 (Nucleoside diphosphate kinase A) up-regulates the activity of NME1 by phosphorylation at Ser44 (GLKFMQAsEDLLKEH).
  Evidence (PMID 8245015; Homo sapiens, MCF-7 cell): An acid-stable (nonhistidine) phosphorylation was identified on autophosphorylated purified recombinant Nm23 proteins and [32P]orthophosphate-labeled human breast carcinoma and murine melanoma Nm23. Phosphoamino acid analysis identified serine as the acid-stable phosphorylation and serine 44 as the major site of phosphorylation. The biological relevance of the novel phosphorylation identified herein is suggested by the direct correlation of in vivo Nm23 acid-stable phosphorylation levels, but not Nm23 NDPK activity, with suppression of tumor metastatic potential among control and nm23-1 transfected murine melanoma cells.

NME1 (Nucleoside diphosphate kinase A) up-regulates NME1 by phosphorylation at His118 (QVGRNIIhGSDSVES).
  Evidence (PMID 22869372; Homo sapiens, lung): Ndpk catalytic function requires autophosphorylation at the catalytic his-118 residue. the simplest interpretation of these data is that ampk does not directly phosphorylate ndpk-a at ser-120 or ser-122 (or at any other site) but rather enhances ndpk-a autophosphorylation at his-118.

SET (Protein SET) down-regulates NME1 by binding.
  Evidence (PMID 12628186; Homo sapiens): Tumor suppressor nm23-h1 is a granzyme a-activated dnase during ctl-mediated apoptosis, and the nucleosome assembly protein set is its inhibitor. / nm23-h1 binds to set and is released from inhibition by gzma cleavage of set.

NME1 (Nucleoside diphosphate kinase A) acts, with unknown effect, on NME1 by phosphorylation at Ser125 (HGSDSVEsAEKEIGL), Ser122 (NIIHGSDsVESAEKE), Ser120 (GRNIIHGsDSVESAE).
  Evidence (PMID 8810265; in vitro): For autophosphorylated rNm23-H1, phosphorylation was observed at serine 44 and on a fragment containing serines 120, 122, and 125.The biochemical function of Nm23 serine phosphorylation is unknown.